Pathway: fatty acid biosynthesis
Organism: Pelodictyon phaeoclathratiforme (strain DSM 5477 / BU-1)

Class: Lipid metabolism

Member: Acyl carrier protein, gene acpP (Ppha_0196), UniProt B4SBB2
  Location: Cytoplasm
  Function: Carrier of the growing fatty acid chain in fatty acid biosynthesis.
  Evidence for the pathway: by sequence model
